Reaction: H(+) [side 1] + ADP [side 1] + ALGINATE [side 1] + phosphate [side 1] = ATP [side 1] + ALGINATE [side 2] + H2O [side 1]
Mass and charge balanced. Transport between compartments.
Compounds:
- H(+) (MNXM1; mnx:PROTON), H, charge 1, SMILES [H+]
- ADP (MNXM40333; chebi:456216), C10H12N5O10P2, charge -3, SMILES NC1=NC=NC2=C1N=CN2[C@@H]1O[C@H](COP(=O)([O-])OP(=O)([O-])[O-])[C@@H](O)[C@H]1O
- ALGINATE (MNXM491175; seedM:cpd22251), C30H35O31*2, charge -5, SMILES [*]O[C@@H]1O[C@@H](C(=O)[O-])[C@@H](O[C@@H]2O[C@H](C(=O)[O-])[C@@H](O[C@@H]3O[C@@H](C(=O)[O-])[C@@H](O[C@@H]4O[C@H](C(=O)[O-])[C@@H](O[C@@H]5O[C@@H](C(=O)[O-])[C@@H](O[*])[C@H](O)[C@@H]5O)[C@H](O)[C@@H]4O)[C@H](O)[C@@H]3O)[C@H](O)[C@@H]2O)[C@H](O)[C@@H]1O
- phosphate (MNXM9; chebi:43474), HO4P, charge -2, SMILES [H]OP(=O)([O-])[O-]
- ATP (MNXM3; chebi:30616), C10H12N5O13P3, charge -4, SMILES NC1=NC=NC2=C1N=CN2[C@@H]1O[C@H](COP(=O)([O-])OP(=O)([O-])OP(=O)([O-])[O-])[C@@H](O)[C@H]1O
- H2O (WATER; mnx:WATER), H2O, charge 0, SMILES [H]O[H]

The same reaction in each source database:
- ModelSEED: H2O [inside] + ATP [inside] + ALGINATE [outside] = ADP [inside] + Phosphate [inside] + H+ [inside] + ALGINATE [inside]

Names: RXN-13035.ce; Transport of alginate; ABC-type oligosaccharide transporter
EC numbers: 3.6.3.18 (Transferred entry: 7.5.2.2); 7.5.2.2 (ABC-type oligosaccharide transporter)
Source identifiers: ModelSEED rxn23334
MetaNetX MNXR176571
